Type: chemical
Organism: Homo sapiens

Targets:
- [this chemical] down-regulates CHEK1 by chemical inhibition. Other

Regulator: 1-[5-bromo-4-methyl-2-[[(2S)-2-morpholinyl]methoxy]phenyl]-3-(5-methyl-2-pyrazinyl)urea
Identifier: CHEBI:124917